Curated chemical-gene interactions, Comparative Toxicogenomics Database
Organism: Danio rerio

The compound affects the expression of mRNA:
- aacs, abca1a, abcb5, abcb6a, abcb9, abcc12, abcc2, abcc4, abhd4, acacb, acbd3, acbd7, acp6, acsf3, acsl1b, acsl6, acss2, adck2, adck5, adgrd2, adipor2, adpgk, adrb2b, afmid, afp4, agpat4, agpat5, agtrap, ak4, alas1, aldh9a1a.1, aldoca, amdhd2, angptl4, ank1a, ankrd1b, ano9a, aox5, ap3s2, apoa4b.3, arhgap29b, arhgef9a, asb13a.2, ascl1a, asic4b, aspa, atad5a, atf3, atf5b, atg4b, atosa, atp1a3a, atp2a2a, atp2a2b, atp5f1d, atp6v1ab, atp6v1b2a, atp8b2, avpr1ab, b3galnt2, b9d1, bach1b, bach1a, bbox1, bcl6b, bco2a, bicd2b, blf, bloc1s6, bmi1a, brf1a, BTBD2, bzw1b, c1ql3a, c1ql3b, ca4a, cacfd1, cad, camk1ga, camk2a, camkk1b, cavin4b, cax2, ccdc32, ccni2, ccs, cd36, cdc14b, cdc42se2, cdkn1ca, cdyl, cebp1, cebpd, cep20, cfap74, chrne, chst3a, ckmt2b, cldn7a, clul1, cmasa, cmbl, cox5aa, cox7a2a, cplane2, creg2, crfb15, crip1, crispld1a, crlf3, cspg5b, ctsbb, ctsl.1, ctu2, cubn, cuedc2, cyp1b1, cyp24a1, cyp26c1, cyp2aa11, cyp2aa12, cyp2aa3, cyp2ae1, cyp2k19, cyp2k20, cyp2k21, cyp4v2b, daam1b, dbnlb, dcun1d4, desi1a, dhdh.1, dhx32a, dipk1c, dis3, dmac2l, dpp3, dpysl4, dtx3, dusp22b, dvl2, e2f8, ebi3, eef1db, eef2kmt, ehbp1l1b, eif2b4, eif4e2, eif4ebp3l, elmod3 (PMID 25064622)
- elnb, elovl4b, eno3, epc2, epg5, ercc4, etfdh, ethe1, ets2, etv5b, exo5, ezh1, f13a1b, fabp1b.1, fabp4a, farsb, fastkd5, FAT1, fcf1, fkbp1ab, fkbp5, flcn, flot2b, flvcr2b, fntb, FOLR1, fosl2, fth1a, fxr2, g6pc3, g6pd, gadd45aa, gadd45ba, galns, gapdh, gata2a, gbp, gck, gclc, gclm, gdf11, gemin8, GFRA2, ggctb, ggps1, gins1, gja9b, glb1l, gls2a, gmds, gnat1, gpat3, gpc2, gpr107, gpr137c, gpr39, gpx1a, grb7, gsdmeb, gsr, gss, gsto1, gstp1.2, gstt1b, qtman, gtf2h3, gtpbp1, gtpbp2b, gtsf1, guca1d, h1-10, hebp2, hecw2a, hemk1, hexa, heyl, higd1a, hipk3a, hist2h2l, hivep1, hmgb1a, hmgcra, hps1, hpxa, hsd17b2, hspb3, hspb6, hspb9, htatip2, ical1, igfbp1a, igfbp1b, igfn1.3, inaa, itln3, itpk1a, itpr1a, jupb, kcnk15, kctd9a, keap1a, keap1b, kifc3, klf1, klf11a, klf9, klhl24b, klhl38b, knl1, krt17, l3mbtl3, lamtor2, ldah, ldlrap1a, lepr, lgals2b, lgals9l1, loxl1, lpar2b, lrrc30a, lrrc8db, lsp1a, lypd6, lyplal1, lztfl1, maff, mag, man2b2, maoa, mapk4, mat2b, mbpa, mbpb, mc5ra, mcl1a, mcl1b, mdp1, meox2a, mep1a.1, mep1a.2, mep1ba, slc75a1, mfsd11, mfsd12a, mfsd6b, mgaa, mhc1laa, mhc1zba, mif, mov10b.1 (PMID 25064622)
- mpz, ms4a17a.8, msh3, mt2, mtfr1, mthfs, mthfsd, mxra7, mybpc2a, mybpha, myl10, mylipb, naalad2, nampt1, napaa, nbn, ncana, ndufa7, nelfe, nes, nfe2l1a, nfil3-6, nfkbiab, nherf4a, ninj1, nme7, notum1b, npc1l1, npffr2a, nphp4, nprl3, npvf, nr1d1, nr1d2a, nr2e1, nrap, nrd1b, nsfb, ntsr1, nuak1a, nufip1, nupr1b, oat, oaz2b, odc1, oga, or64b4, osbpl7, osgn1, pabir2, pabpc1b, palld, pcgf5a, pck1, pcp4l1, pcyt1ab, pcyt1ba, pde6a, PDILT, pdk2a, pdk4, pdlim7, per1a, pex12, pfkfb3, pfkfb4b, pfkma, pfkmb, pgd, phf1, phf20a, phip, phka2, phkg1a, phkg1b, phlda2, phldb3, pi4k2b, pik3r3a, pip5k1bb, pir, zgc:112023, pld1b, plekhm1, plp1b, pnp4b, ppm1lb, ppm1na, ppp1r15b, ppp1r3db, prdx1, prelid3b, prkcsh, proser3, prps1b, prss16, prtga, ptger2a, pth1r, ptrh1, pvalb8, pyroxd2, rab30, rab31, rab43, rab4a, rad17, ralaa, ramp2, rap1gap2a, rasgef1ba, rbp2b, rbp3, rcan1a, rcor1, rdh12l, rereb, retreg1, rgs7bpb, rgs8, rhcgl1, rhno1, rho, rhobtb2b, rhol, riok3, rnaseh2a, rnf150b, rnf152, rnf183, robo4, rom1b, rrm2, rs1a, rspry1, rtca, rtcb, rtn2b, rtn4b, rtn4rl2a, rtn4rl2b, saga, sagb, saraf, scg2a, scg2b, scg5, sdad1, sdhda, selenom (PMID 25064622)
- sesn2, sfxn5b, shisa9a, sid4, six4a, slc12a3, slc13a2, slc16a6b, slc1a8b, slc1a9, slc22a2, slc22a7a, slc25a15b, slc25a38a, slc25a45, slc26a3.2, slc26a5, SLC27A3, slc2a11b, slc2a11l, slc2a15b, slc2a9l2, slc60a1b, slc6a18, slc6a19a.1, slc6a20, SLX1A, smyd2a, snapc5, snrnp25, sntg2, socs1a, socs2, soul5l, sox13, sox19b, spdl1, specc1lb, spon1a, sqstm1, srgn, ss18l2, st8sia2, stac3, stc1l, stk24a, stoml3a, sulf2a, sumf1, syk, synm, syt13, tcra-v54, tfr2, tifa, TLDC2, tlk2, tmeff1a, tmem108, tmem116, tmem231, tmem237b, tmem68, tmprss13a, tp53inp1, tpmt.2, traf5, trafd1, trib3, trim25l, trip6, trmt44, trpm4a, trpm6, trpv6, tsc22d3, tspan13b, tspan34a, tstd1, ttc23, tti1, ttl, ttll10, ttll11, tubb1, txlnbb, txna, txndc16, txnrd3, tyk2, ubc, ube2t, ucp1, ucp2, ugt2a4, ugt2b1, ugt5a1, ugt5a2, ulk2, vegfab, vgf, vipas39, vps41, wee1, wwc3, xgb, xirp2a, zbtb2a, zfand2a, zfand5a, zfand5b, znf217 (PMID 25064622)

The compound results in increased expression of mRNA:
- cyp3a65 (PMID 28569378)
- tcap (PMID 25064622)

The compound results in decreased expression of mRNA:
- pklr (PMID 25064622)

Interactions in context:
- Acetylcarnitine affects the reaction [the compound affects the reaction [Ketamine results in increased expression of CYP3A65 mRNA]] (PMID 28569378)
- Acetylcarnitine inhibits the reaction [the compound results in increased expression of CYP3A65 mRNA] (PMID 28569378)
- the compound affects the reaction [Ketamine results in increased expression of CYP3A65 mRNA] (PMID 28569378)
- the compound inhibits the reaction [SLCO1D1 protein results in increased uptake of Sulfobromophthalein] (PMID 34990119)

Effects on cell and tissue processes:
- Acetylcarnitine inhibits the reaction [[the compound co-treated with Ketamine] affects embryo development], in Body Regions (PMID 28569378)
- Acetylcarnitine inhibits the reaction [[the compound results in increased susceptibility to Ketamine] which affects embryo development], in Body Regions (PMID 28569378)
- [the compound co-treated with Ketamine] affects embryo development, in Body Regions (PMID 28569378)
- [[the compound co-treated with Ketamine] affects embryo development] which affects post-embryonic animal organ development, in Body Regions (PMID 28569378)
- [the compound results in increased susceptibility to Ketamine] which affects embryo development, in Body Regions (PMID 28569378)
- [[the compound results in increased susceptibility to Ketamine] which affects embryo development] which affects post-embryonic animal organ development, in Body Regions (PMID 28569378)

Compound: Cyclosporine (MeSH D016572)
